Diethylstilbestrol
Gasterosteus aculeatus, Comparative Toxicogenomics Database, MeSH D004054

Diethylstilbestrol results in increased activity of protein:
- ESR1 (PMID 22000336)
